Pathway: dimethylallyl diphosphate biosynthesis
Organism: Bacillus cereus (strain 03BB102)

Class: Isoprenoid biosynthesis

Sub-pathway: dimethylallyl diphosphate from (2E)-4-hydroxy-3-methylbutenyl diphosphate
Step 1 of 1: 4-hydroxy-3-methylbut-2-enyl diphosphate reductase, gene ispH (BCA_4399), UniProt C1ESI2, EC 1.17.7.4
  isopentenyl diphosphate + 2 oxidized [2Fe-2S]-[ferredoxin] + H2O = (2E)-4-hydroxy-3-methylbut-2-enyl diphosphate + 2 reduced [2Fe-2S]-[ferredoxin] + 2 H(+) [RHEA:24488]
  dimethylallyl diphosphate + 2 oxidized [2Fe-2S]-[ferredoxin] + H2O = (2E)-4-hydroxy-3-methylbut-2-enyl diphosphate + 2 reduced [2Fe-2S]-[ferredoxin] + 2 H(+) [RHEA:24825]
  Cofactors: [4Fe-4S] cluster
  Evidence for the pathway: by sequence model
